# Probable low-affinity inorganic phosphate transporter 2 (pitB, b2987, UniProt P43676)

Organism: Escherichia coli K-12 MG1655
Location: Cell inner membrane; Multi-pass membrane protein
General function: Involved in inorganic phosphate transmembrane transporter activity
Specific function: Low-affinity inorganic phosphate transport

## Gene Ontology
Component: cell part; membrane
Function: anion transmembrane transporter activity; inorganic anion transmembrane transporter activity; inorganic phosphate transmembrane transporter activity; ion transmembrane transporter activity; phosphate transmembrane transporter activity; substrate-specific transmembrane transporter activity; transmembrane transporter activity; transporter activity
Process: anion transport; establishment of localization; inorganic anion transport; ion transport; phosphate transport; transport

## References
PMID 9278503, PMID 7775463, PMID 15919996, PMID 16738553